Organism: Escherichia coli K-12 MG1655
Source: RegulonDB 14.5
Location: 2185917-2187298, forward strand
Promoter sequences: the transcription start is the capital letter

Genes in order:
1. rcnA (b2106): Ni2+/Co2+ exporter
2. rcnB (b2107): periplasmic protein involved in Ni/Co export

Transcription units:
- rcnA, rcnB, from promoter rcnAp (sigma70), start -90 from rcnA, sequence tttctgtttatcacggattgtatgagacatggcaacacctggttaacaagaatatgaaaaAtcatagcactattaatctac; repressed by [2Fe-2S] cluster, RcnR. Strong evidence, PMID 21665978, 16956381, 21040754, 19703465.
- rcnB. Strong evidence, PMID 21665978.

Operon: rcnAB
